Regulated operon: yugS
Species: Bacillus subtilis 168
Database: DBTBS 4.1

Genes
Genes Synonyms Direction Genome position Function COG ID
yugS
- 3216163..3217452 COG1253R

Operon evidence: Genome analysis
Reference: Oudega B, et al. (1997), Genbank Z93935

Promoters

No Data

Terminator

Terminator sequence Absolute position Position from stop codon Free energy [kcal/mol] Downstream of
AAAAACAGCCGGGGAACAAACGGCTGTTTTTTGTGTCATCA
     >>>>>>         <<<<<<
3216135..3216155
8..28
-11.4
yugS
